16 reactions in ModelSEED biochemistry, ordered through shared intermediates.

1. RXN-9140.c (rxn25385): Sedoheptulose7-phosphate => Phosphate + 2-epi-5-epi-valiolone
2. RXN-9141.c (rxn25386): 2-epi-5-epi-valiolone <=> 5-epi-valiolone. EC 5.1.3.33; dG'0 0.0 +/- 0.0 kcal/mol (eQuilibrator)
3. RXN-9142.c (rxn25387): 5-epi-valiolone => H2O + valienone. dG'0 -13.5 +/- 0.7 kcal/mol (eQuilibrator)
4. RXN-9144.c (rxn25389): ATP + valienone <=> ADP + H+ + valienone-7-phosphate. EC 2.7.1.214; dG'0 -2.7 +/- 0.4 kcal/mol (eQuilibrator)
5. unnamed reaction (rxn47868): valienone-7-phosphate + Donor-H2 <=> Acceptor + valienol 7-phosphate
6. unnamed reaction (rxn44646): valienol 7-phosphate <=> (1S,4R,5S,6R)-4,5,6-trihydroxy-3-(hydroxymethyl)cyclohex-2-en-1-yl phosphate. dG'0 1.6 +/- 0.2 kcal/mol (eQuilibrator)
7. unnamed reaction (rxn42978): GTP + H+ + (1S,4R,5S,6R)-4,5,6-trihydroxy-3-(hydroxymethyl)cyclohex-2-en-1-yl phosphate <=> PPi + GDP-valienol. EC 2.7.7.91; dG'0 -0.5 +/- 0.6 kcal/mol (eQuilibrator)
8. unnamed reaction (rxn46543): validamine 7-phosphate + GDP-valienol <=> GDP + H+ + validoxylamine A 7'-phosphate. EC 2.5.1.135
9. unnamed reaction (rxn44350): H2O + validoxylamine A 7'-phosphate <=> Phosphate + H+ + validoxylamine A. EC 3.1.3.101
10. RXN-9148.c (rxn25393): validoxylamine A + UDP-GLUCOSE <=> UDP + Valimon
11. unnamed reaction (rxn41049): O2 + 2-Oxoglutarate + Valimon => CO2 + Succinate + H+ + (1R,2R,3S,4S,5R,6S)-2,3,5-trihydroxy-6-(hydroxymethyl)-4-{[(1S,4R,5S,6S)-4,5,6-trihydroxy-3-(hydroxymethyl)cyclohex-2-en-1-yl]amino}cyclohexyl beta-D-glucopyranoside. EC 1.14.11.52
12. RXN-9146.c (rxn25391): validone-7-phosphate => 2 H+ + valienone-7-phosphate. dG'0 -14.8 +/- 0.7 kcal/mol (eQuilibrator)
13. unnamed reaction (rxn46219): NAD + validone-7-phosphate <=> NADH + H+ + valienone-7-phosphate. dG'0 -1.3 +/- 0.6 kcal/mol (eQuilibrator)
14. unnamed reaction (rxn45255): L-Glutamate + validone-7-phosphate <=> 2-Oxoglutarate + validamine 7-phosphate. EC 2.6.1.M1; dG'0 6.6 +/- 0.6 kcal/mol (eQuilibrator)
15. unnamed reaction (rxn48535): alpha-D-sedoheptulopyranose 7-phosphate => Phosphate + 2-epi-5-epi-valiolone. EC 4.2.3.152
16. RXN-9148.c.metaexp.CPD-12575 (rxn37406): UDP-glucose + validoxylamine A <=> UDP + Valimon. EC 2.4.1.338

These steps belong to the MetaCyc pathway validamycin biosynthesis.
Classes: Antibiotic Biosynthesis; Secondary Metabolite Biosynthesis